Organism: Bordetella bronchiseptica (strain ATCC BAA-588 / NCTC 13252 / RB50) (Alcaligenes bronchisepticus)

Sub-pathway: 3-deoxy-D-manno-octulosonate from D-ribulose 5-phosphate
Step 2 of 3: 2-dehydro-3-deoxyphosphooctonate aldolase, gene kdsA (BB3705), UniProt Q7WD73, EC 2.5.1.55
  D-arabinose 5-phosphate + phosphoenolpyruvate + H2O = 3-deoxy-alpha-D-manno-2-octulosonate-8-phosphate + phosphate [RHEA:14053]
  Location: Cytoplasm
  Evidence for the pathway: by sequence model

Pathway: 3-deoxy-D-manno-octulosonate biosynthesis (carbohydrate biosynthesis) in Bordetella bronchiseptica (strain ATCC BAA-588 / NCTC 13252 / RB50) (Alcaligenes bronchisepticus).
